Hyperglycemia-induced endothelial dysfunction
Epigenetic Changes in Endothelial Progenitors as a Possible Cellular Basis for Glycemic Memory in Diabetic Vascular Complications. Poojitha Rajasekar, et al. J Diabetes Res. 2015;2015:436879. PMC4464584, Figure 2

Mechanisms of hyperglycemia-induced endothelial dysfunction. Key processes responsible for hyperglycemia-induced endothelial dysfunction include the polyol pathway, reactive oxygen species (ROS) formation, and advanced glycation endproducts (AGEs) formation. The excess glucose in endothelial cells enters polyol pathway; the electron donors like reduced nicotinamide adenine dinucleotide (NADH) and Flavin adenine dinucleotide (FADH2) accumulate in the mitochondria, thus affecting the electron transport chain; the excess electrons increase ROS in mitochondria; ROS triggers accumulation of AGEs; ROS and AGEs create mitochondrial DNA damage and mitochondrial dysfunction; protein kinase C (PKC) and AGE mediated activation of nuclear factor kappa B (NFκB) activate the expression of inflammation proteins, tumor suppressor p53, and inducible nitric oxide synthase (iNOS); increased nitric oxide (NO) by iNOS is highly reactive with superoxide anions; the peroxynitrite thus generated acts as a strong oxidant and completes the vicious cycle of oxidative stress by increasing ROS production; accumulation of AGEs also increases ROS production independent of glucose levels.

Text mining of the figure suggests these Homo sapiens genes: REL, TP53, NFKB2, ATM, PRKCH, PRKCA, AGER, RELA, PRKD3, PRKCG, RELB, PRKCI, PRKCQ, NFKB1, PRKCE, PRKCB, PRKCD, PRKCZ
